Organism: Homo sapiens

Components:
- MLH1 (DNA mismatch repair protein Mlh1, UniProt P40692)
- PMS2 (Mismatch repair endonuclease PMS2, UniProt P54278)

Disease: Any hereditary nonpolyposis colon cancer in which the cause of the disease is a mutation in the PMS2 gene [MONDO:0013699].; An autosomal recessive form of mismatch repair cancer syndrome, a childhood cancer predisposition syndrome encompassing a broad tumor spectrum. This includes hematological malignancies, central nervous system tumors, Lynch syndrome-associated malignancies such as colorectal tumors as well as multiple intestinal polyps, embryonic tumors and rhabdomyosarcoma. Multiple cafe-au-lait macules, a feature reminiscent of neurofibromatosis type 1, are often found as first manifestation of the underlying cancer. [MONDO:0030843].
EC: 3.1.-.-
Rhea reactions: RHEA:13065
Reactome: R-HSA-5357522
Evidence: physical interaction evidence used in manual assertion (ECO:0000353); intact:EBI-22267095
References: PMID 11292842, PMID 35189042, PMID 16873062

Complex: MutLalpha endonuclease complex
Complex Portal accession: CPX-9901
Also called: MLH1-PMS2 complex

Endonuclease complex which nicks a DNA strand containing a pre-existing nick, presumably to provide an entry site for a mispair excision reaction. Required for DNA mismatch repair (MMR), correcting base-base mismatches and insertion-deletion loops resulting from DNA replication, DNA damage or from recombination events between non-identical sequences during meiosis. ATP binding induces a conformational change in the MutSalpha/MSH2-MSH6 (CPX-80) and MutSbeta/MSH2-MSH3 (CPX-77) complexes which converts these to a clamp form that slides along the DNA and leads to recruitment of MutLalpha/MLH1-PMS2, MutLbeta/MLH1-PMS1 (CPX-9941) and MLH1-MLH3 (CPX-9961).

Gene Ontology: nucleus (GO:0005634); MutLalpha complex (GO:0032389); ATP hydrolysis activity (GO:0016887); ATP binding (GO:0005524); meiotic mismatch repair (GO:0000710); endonuclease activity (GO:0004519); mismatched DNA binding (GO:0030983)